Curated chemical-gene interactions, Comparative Toxicogenomics Database
Organism: Rattus norvegicus

The compound results in increased cleavage of protein:
- Parp1 (PMID 16181675)

Interactions in context:
- the compound results in increased phosphorylation of and results in increased expression of JUN protein (PMID 16181675)
- the compound results in increased phosphorylation of and results in increased activity of MAPK1 protein (PMID 16181675)
- the compound results in increased phosphorylation of and results in increased activity of MAPK3 protein (PMID 16181675)

Compound: trimethyltin hydroxide (MeSH C037718)
